Meloside A Protects Dermal Papilla Cells from DHT-Induced Damage via Androgen Receptor Modulation
Meloside A Protects Dermal Papilla Cells from DHT-Induced Damage via Androgen Receptor Modulation. Hyun Jun Park, et al. Curr Issues Mol Biol. 2025 Jun;47(6). PMC12192319, F6

Meloside A treatment in DHT-stimulated HDPCs demonstrates in vitro effects by targeting the AR signaling pathway, leading to suppressed AR trans-activation and expression, reduced ROS production, and inhibited expression of AR downstream targets (DKK-1, TGF-β1, IL-6)
